pyruvate fermentation to acetate VII

4 reactions in ModelSEED biochemistry, ordered through shared intermediates.

1. ATP:acetate phosphotransferase (rxn00225): ATP + Acetate <=> ADP + Acetylphosphate. EC 2.7.2.1, 2.7.2.15; dG'0 3.2 +/- 0.4 kcal/mol (openTECR)
2. acetyl-CoA:phosphate acetyltransferase (rxn00173): Phosphate + Acetyl-CoA <=> CoA + Acetylphosphate. EC 2.3.1.8; dG'0 2.9 +/- 0.2 kcal/mol (openTECR)
3. pyruvate oxidoreductase (rxn20651): CoA + Pyruvate + Oxidized-ferredoxins <=> CO2 + Acetyl-CoA + H+ + Reduced-ferredoxins. EC 1.2.7.1
4. unnamed reaction (rxn45876): CoA + Pyruvate + 2 Oxidized-ferredoxins <=> CO2 + Acetyl-CoA + H+ + 2 Reduced-ferredoxins

Classes: pyruvate fermentation to lactate; Pyruvate Fermentation to Acetate; Fermentation to Propanoate; Fermentation to Butanoate; Fermentation to Lactate; Pyruvate Fermentation to Ehanol; Fermentation to Acetate; Purine Nucleotide Degradation; Fermentation of Pyruvate; Fermentation to Short-Chain Fatty Acids; Fermentation to Alcohols; Nucleoside and Nucleotide Degradation; ; Carboxylate Degradation; Proteinogenic Amino Acid Degradation; Amino Acid Degradation; Generation of Precursor Metabolite and Energy; Degradation/Utilization/Assimilation

Contained in: pyruvate fermentation to acetate and lactate II; superpathway of Clostridium acetobutylicum acidogenic fermentation; superpathway of fermentation (Chlamydomonas reinhardtii); L-alanine fermentation to propanoate and acetate; superpathway of Clostridium acetobutylicum acidogenic and solventogenic fermentation; purine nucleobases degradation II (anaerobic)

Contains: acetate and ATP formation from acetyl-CoA I